MNXR105368: L-1-Pyrroline-3-hydroxy-5-carboxylate:NADP+ oxidoreductase Arginine and proline metabolism

Reaction: (4S)-4-hydroxy-L-glutamate (MNXM1371442) + H(+) (MNXM1) + NADPH (MNXM738702) = (3R,5S)-1-pyrroline-3-hydroxy-5-carboxylate (MNXM1372469) + NADP(+) (MNXM5) + 2 H2O (WATER)
Mass and charge balanced.
EC numbers: 1.2.1.88 (L-glutamate gamma-semialdehyde dehydrogenase); 1.5.1.12 (Transferred entry: 1.2.1.88)

The same reaction in each source database:
- BiGG PY5CDHE: H+ + Nicotinamide adenine dinucleotide phosphate - reduced + L erythro 4 Hydroxyglutamate C5H8NO5 = 2 H2O H2O + Nicotinamide adenine dinucleotide phosphate + L 1 Pyrroline 3 hydroxy 5 carboxylate C5H6NO3
- BiGG r0686 (L-1-Pyrroline-3-hydroxy-5-carboxylate:NADP+ oxidoreductase Arginine and proline metabolism): L erythro 4 Hydroxyglutamate C5H8NO5 + H+ + Nicotinamide adenine dinucleotide phosphate - reduced = L 1 Pyrroline 3 hydroxy 5 carboxylate C5H6NO3 + 2 H2O H2O + Nicotinamide adenine dinucleotide phosphate
- KEGG R04445 (L-1-pyrroline-3-hydroxy-5-carboxylate:NADP+ oxidoreductase): L-1-Pyrroline-3-hydroxy-5-carboxylate + NADP+ + 2 H2O <=> L-erythro-4-Hydroxyglutamate + NADPH + H+
- Rhea 24943: (3R,5S)-1-pyrroline-3-hydroxy-5-carboxylate + NADP(+) + 2 H2O = (4S)-4-hydroxy-L-glutamate + NADPH + H(+)
- ModelSEED rxn03072 (L-1-Pyrroline-3-hydroxy-5-carboxylate:NADP+ oxidoreductase; R04445): 2 H2O + NADP + 3-Hydroxy-L-1-pyrroline-5-carboxylate = NADPH + H+ + 4-Hydroxy-L-glutamate
- ModelSEED rxn32266 (L-1-Pyrroline-3-hydroxy-5-carboxylate:NADP+ oxidoreductase; L-1-pyrroline-3-hydroxy-5-carboxylate:NADP+ oxidoreductase; rxn809_m): 2 H2O + NADP + 3-Hydroxy-L-1-pyrroline-5-carboxylate = NADPH + H+ + L-erythro-4-Hydroxyglutamate
- ModelSEED rxn32270 (L-1-Pyrroline-3-hydroxy-5-carboxylate:NADP+ oxidoreductase; L-1-pyrroline-3-hydroxy-5-carboxylate:NADP+ oxidoreductase; rxn809_p): 2 H2O + NADP + 3-Hydroxy-L-1-pyrroline-5-carboxylate = NADPH + H+ + L-erythro-4-Hydroxyglutamate
